MNXR182677: Urishiol oxidase

Reaction: 5 benzosemiquinone (MNXM1107635) + 2 H2O (WATER) = hydroquinone (MNXM376) + 4 catechol (MNXM731896) + O2 (MNXM735438)
Not balanced or not checked.
Compounds:
- benzosemiquinone (MNXM1107635; chebi:17977), C6H5O2, charge 0, SMILES [O]C1=CC=C(O)C=C1
- H2O (WATER; mnx:WATER), H2O, charge 0, SMILES [H]O[H]
- hydroquinone (MNXM376; chebi:17594), C6H6O2, charge 0, SMILES OC1=CC=C(O)C=C1
- catechol (MNXM731896; chebi:18135), C6H6O2, charge 0, SMILES OC1=CC=CC=C1O
- O2 (MNXM735438; chebi:15379), O2, charge 0, SMILES O=O
EC numbers: 1.10.3.2 (laccase)

The same reaction in each source database:
- ModelSEED rxn39004 (Urishiol oxidase; LACCASE-RXN.c.brachyexp.BENZOSEMIQUINONE_HYDROQUINONE; Laccase): O2 + 4 Catechol + Quinol = 2 H2O + H+ + 5 p-Benzosemiquinone
